Pathway figure: Pressure Loading Induces DNA Damage in Human Hepatocyte Line L02 Cells via the ERK1/2–Dicer Signaling Pathway
Paper: Pressure Loading Induces DNA Damage in Human Hepatocyte Line L02 Cells via the ERK1/2–Dicer Signaling Pathway. Yanping Tang, et al. Int J Mol Sci. 2022 May;23(10):5342. PMC9140865, F7
Text mining of the figure suggests these Homo sapiens genes: TP53BP1, MAPK3, MAPK1, DICER1, WARS1

Caption: Schematic model of DNA damage induced by higher pressure in hepatocytes. Higher stress results in aggravated DNA damage in hepatocytes. Higher pressure activates ERK1/2 and upregulates the expression level of Dicer. Then, Dicer mediates the DDR of the cell. After Dicer expression downregulation, the DDR function of the cells is diminished, and the DNA damage of the cells is enhanced in response to stress.
